S-adenosyl-L-methionine biosynthesis in Escherichia coli O157:H7

Class: Amino-acid biosynthesis

Sub-pathway: S-adenosyl-L-methionine from L-methionine
Step 1 of 1: S-adenosylmethionine synthase, gene metK (Z4287), UniProt P0A819, EC 2.5.1.6
  L-methionine + ATP + H2O = S-adenosyl-L-methionine + phosphate + diphosphate [RHEA:21080]
  Cofactors: Mg(2+), K(+)
  Location: Cytoplasm
  Evidence for the pathway: by sequence model
